Current research on head and neck cancer-associated long noncoding RNAs
Current research on head and neck cancer-associated long noncoding RNAs. Wei Song, et al. Oncotarget. 2018 Jan 2;9(1):1403-1425. PMC5787447, F5

(A) FTH1P3 promotes proliferation and colony formation via acting as a miRNA sponge of miRNA-224-5p to activate frizzled 5 expression; (B) PTENP1 can inhibit proliferation and colony formation through acting as a ceRNA of miR-21 to increase PTEN expression; (C) up-regulated UCA1 promotes proliferation, metastasis and invasion, as well as inhibits cell apoptosis via modulating the Wnt/β-catenin signaling pathway; (D) HOTAIR promotes cell proliferation, migration and invasion, and inhibits apoptosis by recruiting EZH2; (E) TUG1 promotes cell growth, proliferation, colony-forming ability and invasion; (F) FOXCUT promotes cell proliferation, migration and invasion via increasing the expression levels of MMPs and VEGF-A, which is regulated by "FOXC1- FOXCUT pair".

Automatic matches of the figure's words to Homo sapiens gene names (unchecked): FTH1P3, UCA1, HOTAIR, FZD5, EZH2, PTEN, CDH1, VEGFA, FOXCUT, CTNNB1
